Organism: Homo sapiens

Regulation collected from pathway and interaction resources:
ILK (Scaffold protein ILK) acts on [this gene product] [Adhesome, DIP, HINT, HPRD, HuRI, IntAct, Lit-BM-17, PhosphoPoint, SPIKE, Wang; PMID 10022929, 11078733, 12167643, 12432066, 17353931, 18339839, 19074270, 23612611, 23877428, 26186194, 11331308, 15565145, 19117955, 25852190, 31578224, 32707033, 33961781, 35271311, 23414517, 25416956, 31515488, 23455922, 26496610, 16189514]
TGFBR1 (TGF-beta receptor type-1) acts on [this gene product] [HPRD, PhosphoPoint; PMID 15761153]
AR (Androgen receptor) regulates transcription of [this gene product] [HTRIdb; PMID 20610535]
FOXP3 (Forkhead box protein P3) regulates transcription of [this gene product] [HTRIdb; PMID 20554955]
hsa-miR-7844-5p targets the mRNA of [this gene product] [miRTarBase; PMID 33189894]
Binding partners, no direction known: EHMT2 [HPRD, SPIKE; PMID 16189514]; LPXN [Adhesome, HPRD, SPIKE; PMID 16189514]; NCK2 [Adhesome, HINT, HPRD, IntAct, Lit-BM-17, SPIKE, Wang; PMID 10022929, 12794636, 15721255, 9843575, 10574708, 16713569]; PARVA [Adhesome, HINT, HPRD; PMID 12432066, 26186194, 33961781]; RBBP8 [HPRD, SPIKE; PMID 16189514]; RSU1 [HINT, HPRD, IntAct, Lit-BM-17; PMID 33587032, 33891945, 33961781, 15878342, 23414517, 25416956, 29892012, 26186194]

Intercellular roles and location: intracellular, intracellular intercellular related, plasma membrane

Target: LIMS1
Identifier: P48059
Protein name: LIM and senescent cell antigen-like-containing domain protein 1